3-deoxy-manno-octulosonate cytidylyltransferase (kdsB, b0918, UniProt P04951); also called CMP-2-keto-3-deoxyoctulosonic acid synthase, CKS, CMP-KDO synthase

Organism: Escherichia coli K-12 MG1655
EC: 2.7.7.38
Location: Cytoplasm (Potential)
General function: Involved in lipopolysaccharide biosynthetic process
Specific function: Activates KDO (a required 8-carbon sugar) for incorporation into bacterial lipopolysaccharide in Gram-negative bacteria

Reactions:
3-deoxy-D-manno-octulosonate + Cytidine triphosphate + 3-Deoxy-D-manno-octulosonate => Pyrophosphate + CMP-3-Deoxy-D-manno-octulosonate

Metabolites:
3-Deoxy-D-manno-octulosonate; CMP-3-Deoxy-D-manno-octulosonate; Cytidine triphosphate; Pyrophosphate

Gene Ontology:
Component: cell part; cytoplasm; intracellular part
Function: 3-deoxy-manno-octulosonate cytidylyltransferase activity; catalytic activity; cytidylyltransferase activity; nucleotidyltransferase activity; transferase activity; transferase activity, transferring phosphorus-containing groups
Process: lipid biosynthetic process; lipid metabolic process; lipopolysaccharide biosynthetic process; metabolic process; primary metabolic process

References:
PMID 9278503, PMID 3023327, PMID 16738553, PMID 8905232